Automatic matches of the figure's words to Homo sapiens gene names (unchecked): DCN, DHDH, CIT, MAL

Caption: a, Genome-based metabolic reconstruction of MK-D1. Metabolic pathways identified (coloured or black) and not identified (grey) are shown. For identified pathways, each step (solid line) or process (dotted) is marked by whether it is oxidative (red), reductive (blue), ATP-yielding (orange) or ATP-consuming (purple). Wavy arrows indicate exchange of compounds: formate, H2, amino acids, vitamin B12, biotin, lipoate and thiamine pyrophosphate (TPP), which are predicted to be metabolized or synthesized by the partnering Halodesulfovibrio and/or Methanogenium. Biosynthetic pathways are indicated with a yellow background. Metatranscriptomics-detected amino-acid-catabolizing pathways are indicated (black dots above amino acids). DHDH, 4,5-dihydroxy-2,6-dioxohexanoate; DHDG, 2-dehydro-3-deoxy-d-gluconate; DHDG6P, 3-dehydro-3-deoxy-d-gluconate 6-phosphate; Ac-CoA, acetyl-CoA; uro, urocanate; Fo-Glu, formyl glutamate; CH3=H4F, methylene-tetrahydrofolate; CH≡H4F, methenyl-tetrahydrofolate; Fo-H4F, formyl-tetrahydrofolate; 2OB, 2-oxobutyrate; Prop-CoA, propionyl-CoA; ACAC, acetoacetate; GB-CoA, γ-amino-butyryl-CoA; But-CoA, butyryl-CoA; Fd, ferredoxin; XSH/X-S-S-X, thiol/disulfide pair; TCA, tricarboxylic acid cycle; PPP, pentose-phosphate pathway. b–e, NanoSIMS analysis of a highly purified MK-D1 culture incubated with a mixture of 13C- and 15N-labelled amino acids. b, Green fluorescent micrograph of SYBR Green I-stained cells. Aggregates are MK-D1, and filamentous cells are Methanobacterium sp. strain MO-MB1 (fluorescence can be weak owing to the high rigidity and low permeability of the cell membrane (Extended Data Fig. ; see also ref. ). c, NanoSIMS ion image of 12C (cyan). d, NanoSIMS ion image of 12C15N/12C14N (magenta). e, Overlay image of b–d. d, The colour bar indicates the relative abundance of 15N expressed as 15N/14N. Scale bars 5 μm. The NanoSIMS analysis was performed without replicates due to its slow growth rate and low cell density. However, to ensure the reproducibility, we used two different types of highly purified cultures of MK-D1 (see ). Representative of n = 8 recorded images. The iTAG analysis of the imaged culture is shown in Supplementary Table .
Paper: Isolation of an archaeon at the prokaryote–eukaryote interface. Hiroyuki Imachi, et al. Nature. 2020;577(7791):519-525. PMC7015854, F2
Pathway figure: Isolation of an archaeon at the prokaryote–eukaryote interface
